Curated chemical-gene interactions, Comparative Toxicogenomics Database (part 20 of 20)
Organism: Mus musculus

- [Air Pollutants results in increased abundance of [Ozone co-treated with the compound]] which results in decreased expression of VGLL4 mRNA (PMID 34911549)
- [Air Pollutants results in increased abundance of [Ozone co-treated with the compound]] which results in increased expression of VILL mRNA (PMID 34911549)
- Y 27632 inhibits the reaction [the compound results in increased expression of VIM mRNA] (PMID 33792148)
- Y 27632 inhibits the reaction [the compound results in increased expression of VIM protein] (PMID 33792148)
- [Air Pollutants results in increased abundance of [Ozone co-treated with the compound]] which results in decreased expression of VIPR1 mRNA (PMID 34911549)
- [Air Pollutants results in increased abundance of [Ozone co-treated with the compound]] which results in decreased expression of VIPR2 mRNA (PMID 34911549)
- [Air Pollutants results in increased abundance of the compound] which results in increased expression of VKORC1L1 mRNA (PMID 34911549)
- [Air Pollutants results in increased abundance of [Ozone co-treated with the compound]] which results in decreased expression of VLDLR mRNA (PMID 34911549)
- [Air Pollutants results in increased abundance of [Ozone co-treated with the compound]] which results in increased expression of VMP1 mRNA (PMID 34911549)
- [Air Pollutants results in increased abundance of [Ozone co-treated with the compound]] which results in decreased expression of VNN1 mRNA (PMID 34911549)
- [Air Pollutants results in increased abundance of [Ozone co-treated with the compound]] which results in increased expression of VRK1 mRNA (PMID 34911549)
- [Air Pollutants results in increased abundance of [Ozone co-treated with the compound]] which results in increased expression of VSIG1 mRNA (PMID 34911549)
- [Air Pollutants results in increased abundance of the compound] which results in increased expression of VSIR mRNA (PMID 34911549)
- [Air Pollutants results in increased abundance of [Ozone co-treated with the compound]] which results in decreased expression of VSNL1 mRNA (PMID 34911549)
- [Air Pollutants results in increased abundance of [Ozone co-treated with the compound]] which results in increased expression of VTCN1 mRNA (PMID 34911549)
- [Air Pollutants results in increased abundance of [Ozone co-treated with the compound]] which results in decreased expression of VTN mRNA (PMID 34911549)
- [Air Pollutants results in increased abundance of the compound] which results in increased expression of WAC mRNA (PMID 34911549)
- [Air Pollutants results in increased abundance of [Ozone co-treated with the compound]] which results in decreased expression of WASF3 mRNA (PMID 34911549)
- [Air Pollutants results in increased abundance of [Ozone co-treated with the compound]] which results in decreased expression of WDFY1 mRNA (PMID 34911549)
- [Air Pollutants results in increased abundance of [Ozone co-treated with the compound]] which results in increased expression of WDHD1 mRNA (PMID 34911549)
- [Air Pollutants results in increased abundance of [Ozone co-treated with the compound]] which results in increased expression of WDR46 mRNA (PMID 34911549)
- [Air Pollutants results in increased abundance of [Ozone co-treated with the compound]] which results in increased expression of WDR55 mRNA (PMID 34911549)
- [Air Pollutants results in increased abundance of [Ozone co-treated with the compound]] which results in increased expression of WDR76 mRNA (PMID 34911549)
- [Air Pollutants results in increased abundance of [Ozone co-treated with the compound]] which results in increased expression of WDR89 mRNA (PMID 34911549)
- [Air Pollutants results in increased abundance of [Ozone co-treated with the compound]] which results in increased expression of WEE1 mRNA (PMID 34911549)
- [Air Pollutants results in increased abundance of [Ozone co-treated with the compound]] which results in decreased expression of WFDC1 mRNA (PMID 34911549)
- [Air Pollutants results in increased abundance of [Ozone co-treated with the compound]] which results in increased expression of WFDC13 mRNA (PMID 34911549)
- [Air Pollutants results in increased abundance of the compound] which results in increased expression of WFDC17 mRNA (PMID 34911549)
- [Air Pollutants results in increased abundance of [Ozone co-treated with the compound]] which results in increased expression of WFDC2 mRNA (PMID 34911549)
- [Air Pollutants results in increased abundance of [Ozone co-treated with the compound]] which results in increased expression of WFDC21 mRNA (PMID 34911549)
- [Air Pollutants results in increased abundance of the compound] which results in increased expression of WFDC21 mRNA (PMID 34911549)
- [Air Pollutants results in increased abundance of [Ozone co-treated with the compound]] which results in increased expression of WFDC3 mRNA (PMID 34911549)
- [Air Pollutants results in increased abundance of [Ozone co-treated with the compound]] which results in decreased expression of WFDC6A mRNA (PMID 34911549)
- [Air Pollutants results in increased abundance of [Ozone co-treated with the compound]] which results in decreased expression of WIF1 mRNA (PMID 34911549)
- [Air Pollutants results in increased abundance of the compound] which results in increased expression of WIPF3 mRNA (PMID 34911549)
- [Air Pollutants results in increased abundance of [Ozone co-treated with the compound]] which results in decreased expression of WNT2 mRNA (PMID 34911549)
- [Air Pollutants results in increased abundance of [Ozone co-treated with the compound]] which results in increased expression of WNT7A mRNA (PMID 34911549)
- [Air Pollutants results in increased abundance of [Ozone co-treated with the compound]] which results in increased expression of WNT7B mRNA (PMID 34911549)
- [Air Pollutants results in increased abundance of [Ozone co-treated with the compound]] which results in increased expression of WRAP53 mRNA (PMID 34911549)
- [Air Pollutants results in increased abundance of [Ozone co-treated with the compound]] which results in decreased expression of WSCD1 mRNA (PMID 34911549)
- [Air Pollutants results in increased abundance of [Ozone co-treated with the compound]] which results in decreased expression of WSCD2 mRNA (PMID 34911549)
- [Air Pollutants results in increased abundance of [Ozone co-treated with the compound]] which results in increased expression of XK mRNA (PMID 34911549)
- [Air Pollutants results in increased abundance of [Ozone co-treated with the compound]] which results in increased expression of XKR5 mRNA (PMID 34911549)
- [Air Pollutants results in increased abundance of [Ozone co-treated with the compound]] which results in decreased expression of XPNPEP2 mRNA (PMID 34911549)
- [Air Pollutants results in increased abundance of [Ozone co-treated with the compound]] which results in increased expression of XRCC5 mRNA (PMID 34911549)
- [Air Pollutants results in increased abundance of [Ozone co-treated with the compound]] which results in increased expression of XRCC6 mRNA (PMID 34911549)
- [Air Pollutants results in increased abundance of [Ozone co-treated with the compound]] which results in decreased expression of YAE1D1 mRNA (PMID 34911549)
- [Air Pollutants results in increased abundance of [Ozone co-treated with the compound]] which results in increased expression of YBX2 mRNA (PMID 34911549)
- [Air Pollutants results in increased abundance of [Ozone co-treated with the compound]] which results in increased expression of YPEL1 mRNA (PMID 34911549)
- [Air Pollutants results in increased abundance of [Ozone co-treated with the compound]] which results in decreased expression of YPEL3 mRNA (PMID 34911549)
- [Air Pollutants results in increased abundance of [Ozone co-treated with the compound]] which results in decreased expression of ZBTB10 mRNA (PMID 34911549)
- [Air Pollutants results in increased abundance of [Ozone co-treated with the compound]] which results in decreased expression of ZBTB16 mRNA (PMID 34911549)
- [Air Pollutants results in increased abundance of the compound] which results in increased expression of ZBTB16 mRNA (PMID 34911549)
- [Air Pollutants results in increased abundance of [Ozone co-treated with the compound]] which results in increased expression of ZBTB25 mRNA (PMID 34911549)
- [Air Pollutants results in increased abundance of [Ozone co-treated with the compound]] which results in decreased expression of ZBTB39 mRNA (PMID 34911549)
- [Air Pollutants results in increased abundance of [Ozone co-treated with the compound]] which results in decreased expression of ZBTB46 mRNA (PMID 34911549)
- [Air Pollutants results in increased abundance of [Ozone co-treated with the compound]] which results in decreased expression of ZC3H10 mRNA (PMID 34911549)
- [Air Pollutants results in increased abundance of [Ozone co-treated with the compound]] which results in decreased expression of ZC3H12D mRNA (PMID 34911549)
- [the compound results in increased abundance of Particulate Matter] which results in increased expression of ZC3H13 mRNA (PMID 37981204)
- [Air Pollutants results in increased abundance of [Ozone co-treated with the compound]] which results in decreased expression of ZCCHC24 mRNA (PMID 34911549)
- [Air Pollutants results in increased abundance of [Ozone co-treated with the compound]] which results in increased expression of ZDHHC15 mRNA (PMID 34911549)
- [Air Pollutants results in increased abundance of [Ozone co-treated with the compound]] which results in increased expression of ZDHHC2 mRNA (PMID 34911549)
- [Air Pollutants results in increased abundance of [Ozone co-treated with the compound]] which results in decreased expression of ZEB1 mRNA (PMID 34911549)
- [Air Pollutants results in increased abundance of [Ozone co-treated with the compound]] which results in increased expression of ZFAND4 mRNA (PMID 34911549)
- [Air Pollutants results in increased abundance of [Ozone co-treated with the compound]] which results in decreased expression of ZFP12 mRNA (PMID 34911549)
- [Air Pollutants results in increased abundance of [Ozone co-treated with the compound]] which results in decreased expression of ZFP157 mRNA (PMID 34911549)
- [Air Pollutants results in increased abundance of [Ozone co-treated with the compound]] which results in decreased expression of ZFP276 mRNA (PMID 34911549)
- [Air Pollutants results in increased abundance of the compound] which affects the expression of ZFP276 mRNA (PMID 34911549)
- [Air Pollutants results in increased abundance of [Ozone co-treated with the compound]] which results in decreased expression of ZFP319 mRNA (PMID 34911549)
- [Air Pollutants results in increased abundance of [Ozone co-treated with the compound]] which results in decreased expression of ZFP346 mRNA (PMID 34911549)
- [Air Pollutants results in increased abundance of [Ozone co-treated with the compound]] which results in increased expression of ZFP354B mRNA (PMID 34911549)
- [Air Pollutants results in increased abundance of [Ozone co-treated with the compound]] which results in decreased expression of ZFP366 mRNA (PMID 34911549)
- [Air Pollutants results in increased abundance of [Ozone co-treated with the compound]] which results in decreased expression of ZFP39 mRNA (PMID 34911549)
- [Air Pollutants results in increased abundance of [Ozone co-treated with the compound]] which affects the expression of ZFP41 mRNA (PMID 34911549)
- [Air Pollutants results in increased abundance of [Ozone co-treated with the compound]] which results in decreased expression of ZFP521 mRNA (PMID 34911549)
- [Air Pollutants results in increased abundance of the compound] which results in decreased expression of ZFP53 mRNA (PMID 34911549)
- [Air Pollutants results in increased abundance of [Ozone co-treated with the compound]] which results in decreased expression of ZFP558 mRNA (PMID 34911549)
- [Air Pollutants results in increased abundance of [Ozone co-treated with the compound]] which results in increased expression of ZFP560 mRNA (PMID 34911549)
- [Air Pollutants results in increased abundance of the compound] which results in increased expression of ZFP609 mRNA (PMID 34911549)
- [the compound results in increased abundance of Particulate Matter] which results in increased expression of ZFP612 mRNA (PMID 37981204)
- [Air Pollutants results in increased abundance of [Ozone co-treated with the compound]] which results in decreased expression of ZFP641 mRNA (PMID 34911549)
- [Air Pollutants results in increased abundance of [Ozone co-treated with the compound]] which results in decreased expression of ZFP652 mRNA (PMID 34911549)
- [Air Pollutants results in increased abundance of [Ozone co-treated with the compound]] which results in increased expression of ZFP655 mRNA (PMID 34911549)
- [Air Pollutants results in increased abundance of [Ozone co-treated with the compound]] which results in increased expression of ZFP668 mRNA (PMID 34911549)
- [Air Pollutants results in increased abundance of [Ozone co-treated with the compound]] which results in decreased expression of ZFP69 mRNA (PMID 34911549)
- [Air Pollutants results in increased abundance of [Ozone co-treated with the compound]] which results in decreased expression of ZFP740 mRNA (PMID 34911549)
- [Air Pollutants results in increased abundance of the compound] which results in decreased expression of ZFP799 mRNA (PMID 34911549)
- [Air Pollutants results in increased abundance of [Ozone co-treated with the compound]] which results in decreased expression of ZFP831 mRNA (PMID 34911549)
- [Air Pollutants results in increased abundance of [Ozone co-treated with the compound]] which results in decreased expression of ZFP874B mRNA (PMID 34911549)
- [Air Pollutants results in increased abundance of [Ozone co-treated with the compound]] which results in decreased expression of ZFP931 mRNA (PMID 34911549)
- [Air Pollutants results in increased abundance of [Ozone co-treated with the compound]] which results in decreased expression of ZFP939 mRNA (PMID 34911549)
- [Air Pollutants results in increased abundance of [Ozone co-treated with the compound]] which results in decreased expression of ZFP94 mRNA (PMID 34911549)
- [Air Pollutants results in increased abundance of [Ozone co-treated with the compound]] which results in decreased expression of ZFP959 mRNA (PMID 34911549)
- [Air Pollutants results in increased abundance of [Ozone co-treated with the compound]] which results in decreased expression of ZFP966 mRNA (PMID 34911549)
- [Air Pollutants results in increased abundance of [Ozone co-treated with the compound]] which results in increased expression of ZFP991 mRNA (PMID 34911549)
- [Air Pollutants results in increased abundance of [Ozone co-treated with the compound]] which results in decreased expression of ZFTA mRNA (PMID 34911549)
- [Air Pollutants results in increased abundance of [Ozone co-treated with the compound]] which results in decreased expression of ZGPAT mRNA (PMID 34911549)
- [Air Pollutants results in increased abundance of [Ozone co-treated with the compound]] which results in increased expression of ZMYM1 mRNA (PMID 34911549)
- [Air Pollutants results in increased abundance of [Ozone co-treated with the compound]] which results in increased expression of ZMYND10 mRNA (PMID 34911549)
- [Air Pollutants results in increased abundance of [Ozone co-treated with the compound]] which results in increased expression of ZMYND19 mRNA (PMID 34911549)
- [Air Pollutants results in increased abundance of [Ozone co-treated with the compound]] which results in increased expression of ZNRD2 mRNA (PMID 34911549)
- [Air Pollutants results in increased abundance of [Ozone co-treated with the compound]] which results in increased expression of ZRANB3 mRNA (PMID 34911549)
- [Air Pollutants results in increased abundance of [Ozone co-treated with the compound]] which results in decreased expression of ZRSR2-PS1 mRNA (PMID 34911549)
- [Air Pollutants results in increased abundance of [Ozone co-treated with the compound]] which results in decreased expression of ZSCAN26 mRNA (PMID 34911549)
- [Air Pollutants results in increased abundance of [Ozone co-treated with the compound]] which results in increased expression of ZSWIM2 mRNA (PMID 34911549)
- [Air Pollutants results in increased abundance of [Ozone co-treated with the compound]] which results in increased expression of ZWILCH mRNA (PMID 34911549)
- [Air Pollutants results in increased abundance of [Ozone co-treated with the compound]] which results in decreased expression of ZYX mRNA (PMID 34911549)
- [Air Pollutants results in increased abundance of the compound] which results in decreased expression of ZZEF1 mRNA (PMID 34911549)

Effects on cell and tissue processes:
- the compound inhibits the reaction [[Bleomycin results in increased positive regulation of protein serine/threonine kinase activity] which results in increased AMP-activated protein kinase activity], in Lung (PMID 31302203)
- [Air Pollutants results in increased abundance of [Ozone co-treated with the compound]] which affects ATP metabolic process, in Lung (PMID 34911549)
- [[Air Pollutants results in increased abundance of [Ozone co-treated with the compound]] which affects ATP metabolic process] which results in decreased abundance of Adenosine Triphosphate, in Lung (PMID 34911549)
- the compound inhibits the reaction [Bleomycin results in increased ATP metabolic process], in Lung (PMID 31302203)
- the compound inhibits the reaction [[Bleomycin results in increased ATP metabolic process] which results in decreased abundance of Adenosine Triphosphate], in Lung (PMID 31302203)
- [Air Pollutants results in increased abundance of [Ozone co-treated with the compound]] which results in increased cell population proliferation, in Lung (PMID 34911549)
- [[Air Pollutants results in increased abundance of [Ozone co-treated with the compound]] which results in increased cell population proliferation] which results in increased expression of MKI67 protein, in Lung (PMID 34911549)
- the compound analog results in increased cell population proliferation, in Spleen, T-Lymphocytes (PMID 25451823)
- the compound analog results in increased cell population proliferation, in Spleen, B-Lymphocytes (PMID 25451823)
- the compound analog results in increased cell population proliferation, in Thymus Gland, Lymphocytes (PMID 25451823)
- the compound results in increased cellular response to DNA damage stimulus, in Lung (PMID 15798890)
- TNF gene mutant form promotes the reaction [the compound results in increased cellular response to DNA damage stimulus], in Lung (PMID 15798890)
- the compound results in increased collagen fibril organization, in Lung (PMID 33792148)
- [the compound results in increased collagen fibril organization] which results in increased abundance of Hydroxyproline, in Lung (PMID 33792148)
- Y 27632 inhibits the reaction [[the compound results in increased collagen fibril organization] which results in increased abundance of Hydroxyproline], in Lung (PMID 33792148)
- [Air Pollutants results in increased abundance of [Ozone co-treated with the compound]] which results in decreased cytochrome-c oxidase activity, in Lung, Mitochondria (PMID 34911549)
- Ozone promotes the reaction [the compound results in increased eosinophil extravasation], in Pulmonary Alveoli (PMID 27570198)
- the compound results in increased eosinophil extravasation, in Pulmonary Alveoli (PMID 27570198)
- the compound results in increased eosinophil migration, in Lung, Eosinophils (PMID 33792148)
- [the compound results in increased inflammatory response] which results in increased eosinophil migration, in Lung, Eosinophils (PMID 33792148)
- Y 27632 inhibits the reaction [the compound results in increased eosinophil migration], in Lung, Eosinophils (PMID 33792148)
- [Y 27632 inhibits the reaction [the compound results in increased inflammatory response]] which results in increased eosinophil migration, in Lung, Eosinophils (PMID 33792148)
- [Air Pollutants results in increased abundance of [Ozone co-treated with the compound]] which affects hydrogen peroxide metabolic process, in Lung (PMID 34911549)
- [[Air Pollutants results in increased abundance of [Ozone co-treated with the compound]] which affects hydrogen peroxide metabolic process] which results in increased abundance of Hydrogen Peroxide, in Lung (PMID 34911549)
- the compound results in increased inflammatory response, in Lung (PMID 33792148)
- [the compound results in increased inflammatory response] which results in increased lymphocyte migration, in Lung, Lymphocytes (PMID 33792148)
- [the compound results in increased inflammatory response] which results in increased macrophage migration, in Lung, Macrophages (PMID 33792148)
- [the compound results in increased inflammatory response] which results in increased neutrophil migration, in Lung, Neutrophils (PMID 33792148)
- Y 27632 inhibits the reaction [the compound results in increased inflammatory response], in Lung (PMID 33792148)
- [Y 27632 inhibits the reaction [the compound results in increased inflammatory response]] which results in increased lymphocyte migration, in Lung, Lymphocytes (PMID 33792148)
- [Y 27632 inhibits the reaction [the compound results in increased inflammatory response]] which results in increased macrophage migration, in Lung, Macrophages (PMID 33792148)
- [Y 27632 inhibits the reaction [the compound results in increased inflammatory response]] which results in increased neutrophil migration, in Lung, Neutrophils (PMID 33792148)
- the compound promotes the reaction [Bleomycin results in increased leukocyte chemotaxis involved in inflammatory response], in Lung, Leukocytes (PMID 25071917)
- [Air Pollutants results in increased abundance of [Ozone co-treated with the compound]] which results in increased leukocyte migration involved in inflammatory response, in Lung (PMID 34911549)
- [[Air Pollutants results in increased abundance of [Ozone co-treated with the compound]] which results in increased leukocyte migration involved in inflammatory response] which results in increased neutrophil migration, in Lung (PMID 34911549)
- [Air Pollutants results in increased abundance of the compound analog] which affects lymphocyte homeostasis, in Thymus Gland (PMID 35295157)
- [Air Pollutants results in increased abundance of the compound analog] which results in increased lymphocyte homeostasis, in Spleen (PMID 35295157)
- [[Air Pollutants results in increased abundance of the compound analog] which results in increased lymphocyte homeostasis] which results in increased lymphocyte proliferation, in Spleen (PMID 35295157)
- the compound results in increased lymphocyte migration, in Lung, Lymphocytes (PMID 33792148)
- Y 27632 inhibits the reaction [the compound results in increased lymphocyte migration], in Lung, Lymphocytes (PMID 33792148)
- [Air Pollutants results in increased abundance of the compound analog] which results in increased lymphocyte proliferation, in Spleen (PMID 35295157)
- [the compound co-treated with Ozone] results in increased macrophage activation involved in immune response, in Lung, Macrophages, Alveolar (PMID 36303316)
- [Air Pollutants results in increased abundance of the compound] which results in increased macrophage migration, in Lung (PMID 34911549)
- the compound results in increased macrophage migration, in Lung, Macrophages (PMID 33792148)
- Y 27632 inhibits the reaction [the compound results in increased macrophage migration], in Lung, Macrophages (PMID 33792148)
- [Air Pollutants results in increased abundance of [Ozone co-treated with the compound]] which results in decreased NADH dehydrogenase (ubiquinone) activity, in Lung, Mitochondria (PMID 34911549)
- [Air Pollutants results in increased abundance of [the compound co-treated with Ozone]] which results in decreased NADH dehydrogenase (ubiquinone) activity, in Lung, Mitochondria (PMID 34911549)
- [Air Pollutants results in increased abundance of the compound] which results in decreased NADH dehydrogenase (ubiquinone) activity, in Lung, Mitochondria (PMID 34911549)
- [Air Pollutants results in increased abundance of [Ozone co-treated with the compound]] which results in increased necrotic cell death, in Lung, Bronchi, Epithelial Cells (PMID 34911549)
- the compound results in increased negative regulation of autophagy, in Lung (PMID 31302203)
- [Air Pollutants results in increased abundance of [Ozone co-treated with the compound]] which results in decreased negative regulation of heart rate, in Heart (PMID 20540624)
- [the compound co-treated with Ozone] results in increased neutrophil activation involved in immune response, in Lung, Neutrophils (PMID 36303316)
- Ozone promotes the reaction [the compound results in increased neutrophil extravasation], in Pulmonary Alveoli (PMID 27570198)
- the compound results in increased neutrophil extravasation, in Pulmonary Alveoli (PMID 27570198)
- the compound results in increased neutrophil migration, in Lung, Lymphocytes (PMID 33792148)
- Y 27632 inhibits the reaction [the compound results in increased neutrophil migration], in Lung, Neutrophils (PMID 33792148)
- the compound inhibits the reaction [Bleomycin results in increased positive regulation of autophagy], in Lung (PMID 31302203)
- the compound promotes the reaction [Bleomycin results in increased positive regulation of cell size], in Lung, Epithelial Cells (PMID 25071917)
- the compound promotes the reaction [Bleomycin results in increased positive regulation of collagen biosynthetic process], in Lung (PMID 31302203)
- the compound results in increased positive regulation of macrophage activation, in Lung, Macrophages, Alveolar (PMID 29632485)
- the compound promotes the reaction [Bleomycin results in increased positive regulation of macrophage chemotaxis], in Lung, Macrophages (PMID 25071917)
- the compound results in increased positive regulation of neuron death, in Cerebral Cortex (PMID 31022427)
- the compound promotes the reaction [Bleomycin results in increased positive regulation of neutrophil extravasation], in Lung, Neutrophils (PMID 25071917)
- the compound results in increased positive regulation of neutrophil extravasation, in Lung (PMID 26551751)
- the compound results in increased positive regulation of neutrophil extravasation, in Lung, Neutrophils (PMID 29632485)
- the compound inhibits the reaction [Bleomycin results in increased positive regulation of protein serine/threonine kinase activity], in Lung (PMID 31302203)
- ITGAM gene mutant form inhibits the reaction [[Rotenone co-treated with the compound] results in increased positive regulation of reactive oxygen species biosynthetic process], in Neuroglia, Cells, Cultured (PMID 28283350)
- [Rotenone co-treated with the compound] results in increased positive regulation of reactive oxygen species biosynthetic process, in Neuroglia, Cells, Cultured (PMID 28283350)
- CYBB gene mutant form inhibits the reaction [[Rotenone co-treated with the compound] results in increased positive regulation of superoxide anion generation], in Neuroglia, Cells, Cultured (PMID 28283350)
- ITGAM gene mutant form inhibits the reaction [[Rotenone co-treated with the compound] results in increased positive regulation of superoxide anion generation], in Neuroglia, Cells, Cultured (PMID 28283350)
- [Rotenone co-treated with the compound] results in increased positive regulation of superoxide anion generation, in Neuroglia, Cells, Cultured (PMID 28283350)
- [the compound co-treated with Ozone] results in increased production of molecular mediator involved in inflammatory response, in Lung (PMID 36303316)
- the compound analog results in increased reactive oxygen species biosynthetic process, in RAW 264.7 Cells (PMID 28161448)
- [the compound co-treated with Ozone] results in decreased respiratory system process, in Lung (PMID 36303316)
- the compound results in increased response to bleomycin, in Lung (PMID 31302203)
- Ozone promotes the reaction [the compound results in increased T cell extravasation], in Pulmonary Alveoli (PMID 27570198)
- the compound results in increased T cell extravasation, in Pulmonary Alveoli (PMID 27570198)

Compound: Soot (MeSH D053260)
